Possible Homo sapiens genes, matched automatically to the figure's text: NDUFB3, TNFAIP1, TNFSF14, CARF, CDKN2AIP, PEDS1, ARR3, CALCR, CALR, SLC6A8, CARS1

Caption: The two pathways for regulating M. xanthus light‐induced carotenogenesis.A. Left panel: B12‐dependent pathway. In the dark, CarH binds to its operator at Pcrt (recognized by RNAP‐σA) to repress expression of the carotenoid synthesis genes (crtE–orf9) of the carB operon. Light (UV/blue/green) disrupts CarH‐operator binding to allow transcription from Pcrt . Right panel: B12‐independent pathway. CarA represses Pcrt in the dark and its action is counteracted by CarS, expressed when protoporphyrin IX (PPIX) exposed to blue light generates photoexcited PPIX (PPIX*) and 1O2. Plasmalogens (VEPE), whose biosynthesis requires CarF, are essential for inactivation of CarR by a mechanism that may involve VEPE cleavage by 1O2 to its lyso‐PE form and a fatty aldehyde (Gallego‐García et al., ) to free CarQ, which associates with RNAP to activate PI and, together with the CarD–CarG complex, PQRS .B. Molecular mechanism of action of CarH and CarA. Top: Binding of AdoCbl to apoCarH (monomer or molten globule tetramer) forms active CarH repressor oligomers (tetramers: CarHTt, CarHBm; undefined oligomer: CarHMx). Photolysis of the AdoCbl Co‐C bond liberates the Ado group as 4′, 5′‐anhydroadenosine (unfilled red circles) (Jost et al., ) and disrupts CarH oligomers to monomers (CarHTt, CarHMx) or dimers (CarHBm) with bound photolyzed AdoCbl (unfilled red triangles). Bottom: CarA dimers bind cooperatively to its operator, which overlaps with promoter elements at Pcrt , to repress expression in the dark. Blue light induces expression of CarS, which sequesters the CarA DNA binding domain leading to antirepression.
Paper: Coenzyme B12 ‐dependent and independent photoregulation of carotenogenesis across Myxococcales. Ricardo Pérez‐Castaño, et al. Environ Microbiol. 2022 Apr;24(4):1865-1886. PMC9304148, F1
Pathway figure: Coenzyme B12 ‐dependent and independent photoregulation of carotenogenesis across Myxococcales
